A KEGG ortholog group

## Functional classification
  KEGG Orthology (KO) > Brite Hierarchies > Protein families: signaling and cellular processes > Transporters
  Enzymes > 7. Translocases > 7.4  Catalysing the translocation of amino acids and peptides > 7.4.2  Linked to the hydrolysis of a nucleoside triphosphate > 7.4.2.1  ABC-type polar-amino-acid transporter
  Transporters > ABC transporters, prokaryotic type > Phosphate and amino acid transporters > Putative polar amino acid transporter

This ortholog is polar amino acid transport system ATP-binding protein.
KEGG ortholog K02028
Symbol: ABC.PA.A
EC: 7.4.2.1

## Genes in model organisms
  Pseudomonas aeruginosa PAO1: PA4192, PA5074

## Cross-references
  COG: COG1126
  GO: 0015426
  TC: 3.A.1.3
